Very-Long-Chain Acyl-CoA Dehydrogenase Deficiency (VLCAD) (SMP0000540, PW000516)

Organism: Homo sapiens
Category: Metabolite Pathway / Disease

Description
Very long-chain acyl-CoA dehydrogenase deficiency (VLCAD), also called ACADL and VLCAD, is a rare inborn error of metabolism (IEM) and autosomal recessive disorder, which is caused by a defective very long-chain specific acyl-CoA dehydrogenase. Very long-chain specific acyl-CoA dehydrogenase breakdown certain fats to energy. This disorder is characterized by a large accumulation of fatty acids such as L-Palmitoylcarnitine in the mitochondria. Symptoms of the disorder include muscle weakness, lethargy (lack of energy) and hypoglycemia (low blood sugar). Treatment with diet modifications such as consuming supplemental calories is suggested. It is estimated that very long-chain acyl-CoA dehydrogenase deficiency affects 1 in 40,000 to 120,000 individuals.

Proteins
Trifunctional enzyme subunit alpha, mitochondrial (HADHA, P40939); Enoyl-CoA hydratase, mitochondrial (ECHS1, P30084); Medium-chain specific acyl-CoA dehydrogenase, mitochondrial (ACADM, P11310); Short-chain specific acyl-CoA dehydrogenase, mitochondrial (ACADS, P16219); 3-ketoacyl-CoA thiolase, mitochondrial (ACAA2, P42765); Acetyl-CoA acetyltransferase, mitochondrial (ACAT1, P24752); Carnitine O-palmitoyltransferase 1, liver isoform (CPT1A, P50416); Carnitine O-palmitoyltransferase 2, mitochondrial (CPT2, P23786); Long-chain-fatty-acid--CoA ligase 1 (ACSL1, P33121); Short/branched chain specific acyl-CoA dehydrogenase, mitochondrial (ACADSB, P45954); Trifunctional enzyme subunit beta, mitochondrial (HADHB, P55084); Very long-chain specific acyl-CoA dehydrogenase, mitochondrial (ACADVL, P49748); Glutaryl-CoA dehydrogenase, mitochondrial (GCDH, Q92947); Long-chain specific acyl-CoA dehydrogenase, mitochondrial (ACADL, P28330)

Metabolites
(2E)-Decenoyl-CoA; (2E)-Hexadecenoyl-CoA; (2E)-Hexenoyl-CoA; (2E)-Octenoyl-CoA; (2E)-Tetradecenoyl-CoA; 3-Hydroxybutyryl-CoA; 3-Hydroxydecanoyl-CoA; 3-Hydroxydodecanoyl-CoA; 3-Hydroxyhexadecanoyl-CoA; 3-Hydroxyhexanoyl-CoA; 3-Hydroxyoctanoyl-CoA; 3-Hydroxytetradecanoyl-CoA; 3-Oxodecanoyl-CoA; 3-Oxododecanoyl-CoA; 3-Oxohexadecanoyl-CoA; 3-Oxohexanoyl-CoA; 3-Oxooctanoyl-CoA; 3-Oxotetradecanoyl-CoA; Acetoacetyl-CoA; Acetyl-CoA; Adenosine monophosphate; Adenosine triphosphate; Butyryl-CoA; Carbon dioxide; Coenzyme A; Crotonoyl-CoA; Decanoyl-CoA; Glutaryl-CoA; Hexanoyl-CoA; Hydrogen Ion; L-Carnitine; L-Palmitoylcarnitine; Lauroyl-CoA; NAD; NADH; Octanoyl-CoA; Palmitic acid; Palmityl-CoA; Pyrophosphate; Reduced electron-transfer flavoprotein; Tetradecanoyl-CoA; Water; electron-transfer flavoprotein

Reactions
1. Lauroyl-CoA + electron-transfer flavoprotein => Reduced electron-transfer flavoprotein + (2E)-Tetradecenoyl-CoA; enzyme: Long-chain specific acyl-CoA dehydrogenase, mitochondrial (ACADL), Medium-chain specific acyl-CoA dehydrogenase, mitochondrial (ACADM); EC 1.3.8.7; in Mitochondrial Matrix
2. 3-Hydroxydodecanoyl-CoA => Water + (2E)-Tetradecenoyl-CoA; enzyme: Enoyl-CoA hydratase, mitochondrial (ECHS1); EC 4.2.1.17; in Mitochondrial Matrix
3. 3-Hydroxydodecanoyl-CoA + NAD <=> 3-Oxododecanoyl-CoA + NADH + Hydrogen Ion; enzyme: Trifunctional enzyme, mitochondrial (HADHA, HADHB); in Mitochondrial Matrix
4. Acetyl-CoA + Decanoyl-CoA => Coenzyme A + 3-Oxododecanoyl-CoA; enzyme: Acetyl-CoA acyltransferase (ACAA2); EC 2.3.1.16; in Mitochondrial Matrix
5. NAD + 3-Hydroxydecanoyl-CoA <=> 3-Oxodecanoyl-CoA + NADH + Hydrogen Ion; enzyme: Trifunctional enzyme, mitochondrial (HADHA, HADHB); in Mitochondrial Matrix
6. 3-Hydroxydecanoyl-CoA <=> (2E)-Decenoyl-CoA + Water; enzyme: Enoyl-CoA hydratase, mitochondrial (ECHS1); EC 4.2.1.17; in Mitochondrial Matrix
7. Acetyl-CoA + Octanoyl-CoA <=> Coenzyme A + 3-Oxodecanoyl-CoA; enzyme: Acetyl-CoA acyltransferase (ACAA2); EC 2.3.1.16; in Mitochondrial Matrix
8. 3-Hydroxyoctanoyl-CoA + NAD <=> NADH + 3-Oxooctanoyl-CoA + Hydrogen Ion; enzyme: Trifunctional enzyme, mitochondrial (HADHA, HADHB); in Mitochondrial Matrix
9. 3-Hydroxyoctanoyl-CoA <=> Water + (2E)-Octenoyl-CoA; enzyme: Enoyl-CoA hydratase, mitochondrial (ECHS1); EC 4.2.1.17; in Mitochondrial Matrix
10. Acetyl-CoA + Hexanoyl-CoA <=> Coenzyme A + 3-Oxooctanoyl-CoA; enzyme: Acetyl-CoA acyltransferase (ACAA2); EC 2.3.1.16; in Mitochondrial Matrix
11. 3-Hydroxyhexadecanoyl-CoA <=> (2E)-Hexadecenoyl-CoA + Water; enzyme: Enoyl-CoA hydratase, mitochondrial (ECHS1); EC 4.2.1.17; in Mitochondrial Matrix
12. Acetyl-CoA + Tetradecanoyl-CoA <=> Coenzyme A + 3-Oxohexadecanoyl-CoA; enzyme: Acetyl-CoA acyltransferase (ACAA2); EC 2.3.1.16; in Mitochondrial Matrix
13. 3-Hydroxyhexadecanoyl-CoA + NAD <=> 3-Oxohexadecanoyl-CoA + NADH + Hydrogen Ion; enzyme: Trifunctional enzyme, mitochondrial (HADHA, HADHB); in Mitochondrial Matrix
14. 3-Hydroxytetradecanoyl-CoA <=> Water + (2E)-Tetradecenoyl-CoA; enzyme: Enoyl-CoA hydratase, mitochondrial (ECHS1); EC 4.2.1.17; in Mitochondrial Matrix
15. Lauroyl-CoA + Acetyl-CoA => 3-Oxotetradecanoyl-CoA + Coenzyme A; enzyme: Acetyl-CoA acyltransferase (ACAA2); EC 2.3.1.16; in Mitochondrial Matrix
16. 3-Hydroxytetradecanoyl-CoA + NAD <=> 3-Oxotetradecanoyl-CoA + NADH + Hydrogen Ion; enzyme: Trifunctional enzyme, mitochondrial (HADHA, HADHB); in Mitochondrial Matrix
17. Glutaryl-CoA => Crotonoyl-CoA + Carbon dioxide; enzyme: Glutaryl-CoA dehydrogenase, mitochondrial (GCDH); EC 1.3.8.6; in Mitochondrial Matrix
18. Octanoyl-CoA + electron-transfer flavoprotein => Reduced electron-transfer flavoprotein + (2E)-Octenoyl-CoA; enzyme: Long-chain specific acyl-CoA dehydrogenase, mitochondrial (ACADL); EC 1.3.8.8; in Mitochondrial Matrix
19. Hexanoyl-CoA + electron-transfer flavoprotein => Reduced electron-transfer flavoprotein + (2E)-Hexenoyl-CoA; enzyme: Short/branched chain specific acyl-CoA dehydrogenase, mitochondrial (ACADSB), Short-chain specific acyl-CoA dehydrogenase, mitochondrial (ACADS), Long-chain specific acyl-CoA dehydrogenase, mitochondrial (ACADL), Medium-chain specific acyl-CoA dehydrogenase, mitochondrial (ACADM); EC 1.3.8.8; in Mitochondrial Matrix
20. electron-transfer flavoprotein + Decanoyl-CoA => (2E)-Decenoyl-CoA + Reduced electron-transfer flavoprotein; in Mitochondrial Matrix
21. Tetradecanoyl-CoA + electron-transfer flavoprotein => Reduced electron-transfer flavoprotein + (2E)-Tetradecenoyl-CoA; enzyme: Long-chain specific acyl-CoA dehydrogenase, mitochondrial (ACADL); EC 1.3.8.8; in Mitochondrial Matrix
22. Coenzyme A + Palmitic acid + Adenosine triphosphate => Adenosine monophosphate + Palmityl-CoA + Pyrophosphate; enzyme: Long-chain-fatty-acid--CoA ligase 1 (ACSL1); EC 6.2.1.3; in Mitochondrial Outer Membrane
23. electron-transfer flavoprotein [Mitochondrial Inner Membrane] + Palmityl-CoA [Mitochondrial Inner Membrane] => (2E)-Hexadecenoyl-CoA [Mitochondrial Matrix] + Reduced electron-transfer flavoprotein [Mitochondrial Matrix]; enzyme: Medium-chain specific acyl-CoA dehydrogenase, mitochondrial (ACADM) in Mitochondrial Matrix, Very long-chain specific acyl-CoA dehydrogenase, mitochondrial (ACADVL) in Mitochondrial Inner Membrane; EC 1.3.8.9
24. L-Carnitine + Palmityl-CoA <=> L-Palmitoylcarnitine + Coenzyme A; enzyme: Carnitine O-palmitoyltransferase 2, mitochondrial (CPT2), Carnitine O-palmitoyltransferase 1 (CPT1A) in Mitochondrial Outer Membrane; EC 2.3.1.21; in Mitochondrial Inner Membrane
25. Transport: L-Palmitoylcarnitine [Cytoplasm] => L-Palmitoylcarnitine [Mitochondrial Matrix]
26. 3-Hydroxybutyryl-CoA + NAD <=> Acetoacetyl-CoA + NADH + Hydrogen Ion; enzyme: Trifunctional enzyme, mitochondrial (HADHA, HADHB); in Mitochondrial Matrix
27. 3-Hydroxyhexanoyl-CoA <=> Water + (2E)-Hexenoyl-CoA; enzyme: Enoyl-CoA hydratase, mitochondrial (ECHS1); EC 4.2.1.17; in Mitochondrial Matrix
28. Acetyl-CoA + Butyryl-CoA => 3-Oxohexanoyl-CoA + Coenzyme A; enzyme: Acetyl-CoA acyltransferase (ACAA2); EC 2.3.1.16; in Mitochondrial Matrix
29. 3-Hydroxyhexanoyl-CoA + NAD <=> 3-Oxohexanoyl-CoA + NADH + Hydrogen Ion; enzyme: Trifunctional enzyme, mitochondrial (HADHA, HADHB); in Mitochondrial Matrix
30. electron-transfer flavoprotein + Butyryl-CoA <=> Crotonoyl-CoA + Reduced electron-transfer flavoprotein; enzyme: Medium-chain specific acyl-CoA dehydrogenase, mitochondrial (ACADM), Long-chain specific acyl-CoA dehydrogenase, mitochondrial (ACADL), Short/branched chain specific acyl-CoA dehydrogenase, mitochondrial (ACADSB); EC 1.3.8.8; in Mitochondrial Matrix
31. 3-Hydroxybutyryl-CoA <=> Crotonoyl-CoA + Water; enzyme: Enoyl-CoA hydratase, mitochondrial (ECHS1); EC 4.2.1.17; in Mitochondrial Matrix
32. 2 Acetyl-CoA <=> Acetoacetyl-CoA + Coenzyme A; enzyme: Acetyl-CoA acetyltransferase, mitochondrial (ACAT1); EC 2.3.1.9; in Mitochondrial Matrix

Linked pathways
Glycerolipid Metabolism (SMP0000039) via Palmitic acid; Fatty Acid Elongation in Mitochondria (SMP0000054) via Palmitic acid; Phospholipid Biosynthesis (SMP0000025) via Palmitic acid

References
PMID 23238219, PMID 19047759, PMID 9600456, PMID 1988962, PMID 1961767, PMID 9073515, PMID 25125611, PMID 26000322, PMID 8135828, PMID 7918661, PMID 14702039